A human disease entry

Genes:
  TP63 (tumor protein p63)

The disease described above: Ectrodactyly-ectodermal dysplasia-cleft lip/palate syndrome
KEGG disease H00638
Also called: EEC syndrome
Category: Congenital malformation

Ectrodactyly-ectodermal dysplasia-cleft lip/palate (EEC) syndrome is a rare autosomal dominant genetic disorder. This condition is a combination of ectrodactyly, the lobster claw-like deformities of the hands and feet, ectodermal dysplasia affecting skin, hair, and nails, and cleft lip with or without cleft palate. Other symptoms include anomalies of eyes and urinary tract.

Classification:
  Human diseases in ICD-11 classification > 20 Developmental anomalies > Multiple developmental anomalies or syndromes > LD27  Syndromes with skin or mucosal anomalies as a major feature

Comment:
  Isolated ectrodactyly is described in split-hand/foot malformation (H00471).

Cross-references:
  ICD-11: LD27.0Y
  MeSH: C565062 C565799
  OMIM: 604292

References:
  Trope BM et al. Do you know this syndrome? Ectrodactyly - ectodermal dysplasia - cleft lip/palate(EEC) syndrome. An Bras Dermatol 85:573-5 (2010) doi:10.1590/S0365-05962010000400027
  Rosenmann A et al. Ectrodactyly, ectodermal dysplasia and cleft palate (EEC syndrome). Report of a family and review of the literature. Clin Genet 9:347-53 (1976) PMID:1261073
  Celli J et al. Heterozygous germline mutations in the p53 homolog p63 are the cause of EEC syndrome. Cell 99:143-53 (1999) doi:10.1016/S0092-8674(00)81646-3
